Organism: Homo sapiens

Complexes listed under this subunit:
- [this subunit] x2 [PDB; PDB:3qye]

Subunit: TBC1D1